mib2 (ZFIN:ZDB-GENE-050628-1)
GO-CAM causal activity model. Organism: Danio rerio.

Annotated activities:
- mib2 has identical protein binding; input mib2 [PMID 17196985]
- mib2 acts causally upstream of or within regulation of receptor internalization [PMID 17196985]
- mib2 acts causally upstream of or within positive regulation of protein ubiquitination [PMID 24714733]
- mib2 acts causally upstream of or within protein autoubiquitination [PMID 17196985]
- mib2 acts causally upstream of or within melanocyte differentiation [PMID 17331493]
- mib2 acts causally upstream of or within protein ubiquitination [PMID 17196985]
- mib2 has protein binding; input zranb1b [PMID 24714733]
- mib2 has protein binding; input usp9 [PMID 24714733]
- mib2 has protein binding; input hif1an [PMID 24714733]
- mib2 has protein binding; input usp1 [PMID 24714733]
- mib2 has protein binding [PMID 17196985]
- mib2 has ubiquitin-protein transferase activity [PMID 17196985]
Other statements:
- mib2 (contributes to ubiquitin-protein transferase activity) [PMID 17196985]
- mib2 (located in cytoplasm) [PMID 17196985]
- mib2 (located in cytoplasmic vesicle) [PMID 17331493]
- mib2 (located in perinuclear region of cytoplasm) [PMID 17196985]
- mib2 (part of ubiquitin ligase complex) [PMID 17196985]